A drug

Properties:
  Formula: C16H13ClN2S
  Exact mass: 300.0488
  Mol weight: 300.81

Efficacy:
  Minor tranquilizer

Interactions:
  Drug interaction

Class:
  Neuropsychiatric agent
  DG01914  Anxiolytics, benzodiazepine derivatives

This drug is Sulazepam (USAN/INN).
KEGG drug D05942

Classification:
  Drug groups > Neuropsychiatric agent > DG01914  Anxiolytics, benzodiazepine derivatives

Comment:
  Benzodiazepine derivative

Cross-references:
  CAS: 2898-13-7
  PubChem: 47207600
  LigandBox: D05942
  J-GLOBAL: J7.930H
